MNXR188960: UDP-glucuronate 4-epimerase

Reaction: UDP-alpha-D-galacturonate = UDP-alpha-D-glucuronate
Mass and charge balanced.
EC numbers: 5.1.3.6 (UDP-glucuronate 4-epimerase)

The same reaction in each source database:
- BiGG UGE (UDP-glucuronate 4-epimerase): UDPgalacturonate = UDP-D-glucuronate
- KEGG R01385 (UDP-glucuronate 4-epimerase): UDP-glucuronate <=> UDP-D-galacturonate
- MetaCyc UDP-GLUCURONATE-4-EPIMERASE-RXN: UDP-alpha-D-glucuronate <=> UDP-alpha-D-galacturonate
- Rhea 11404: UDP-alpha-D-glucuronate = UDP-alpha-D-galacturonate
- SABIO-RK 1585: UDPglucuronate = UDP-D-galacturonate
- ModelSEED rxn01008 (UDP-glucuronate 4-epimerase; R01385; UDP glucuronic epimerase; UDP-D-galacturonic acid 4-epimerase; UDP-galacturonate 4-epimerase; UDPglucuronate 4-epimerase; uridine diphospho-D-galacturonic acid; uridine diphosphoglucuronate epimerase; uridine diphosphoglucuronic epimerase): UDPglucuronate = UDPgalacturonate
- ModelSEED rxn33244 (UDP-glucuronate 4-epimerase; UDP glucuronic epimerase; UDP-D-galacturonic acid 4-epimerase; UDP-galacturonate 4-epimerase; UDPglucuronate 4-epimerase; rxn1592_v; uridine diphospho-D-galacturonic acid; uridine diphosphoglucuronate epimerase; uridine diphosphoglucuronic epimerase): UDPglucuronate = UDPgalacturonate
- ModelSEED rxn33253 (UDP-glucuronate 4-epimerase; UDP glucuronic epimerase; UDP-D-galacturonic acid 4-epimerase; UDP-galacturonate 4-epimerase; UDPglucuronate 4-epimerase; rxn1592_m; uridine diphospho-D-galacturonic acid; uridine diphosphoglucuronate epimerase; uridine diphosphoglucuronic epimerase): UDPglucuronate = UDPgalacturonate
- ModelSEED rxn33255 (UDP-glucuronate 4-epimerase; UDP glucuronic epimerase; UDP-D-galacturonic acid 4-epimerase; UDP-galacturonate 4-epimerase; UDPglucuronate 4-epimerase; rxn1592_g; uridine diphospho-D-galacturonic acid; uridine diphosphoglucuronate epimerase; uridine diphosphoglucuronic epimerase): UDPglucuronate = UDPgalacturonate
- ModelSEED rxn38824 (UDP-GLUCURONATE-4-EPIMERASE-RXN.n; UDP glucuronic epimerase; UDP-D-galacturonic acid 4-epimerase; UDP-galacturonate 4-epimerase; UDP-glucuronate 4-epimerase; UDPglucuronate 4-epimerase; uridine diphospho-D-galacturonic acid; uridine diphosphoglucuronate epimerase; uridine diphosphoglucuronic epimerase): UDPglucuronate = UDPgalacturonate
